A pathway in Homo sapiens.

Steps of the pathway (the order is not curated; it follows the arrows of the diagram):
1. Lipopolysaccharide (LPS) induced pathway -> Inflammatory cytokine genes [nucleus]
2. Inflammatory cytokine genes [nucleus] -> TNF (TRN-GTT2-7) (inhibited by CO)
3. IL10 is linked to IL10RA:IL10RB complex
4. STAT3 -> JAK/STAT induced genes
5. STAT3 -> [p38 MAPK pathway]
6. JAK/STAT induced genes -> HMOX1 [nucleus]
7. [p38 MAPK pathway] -> HMOX1 [nucleus]
8. Heme => Biliverdin
9. Biliverdin => Bilirubin
10. DNA [nucleus] -> HMOX1

Also drawn, without a connecting line: IL1A; IL6; JAK1; STAT1; STAT2

Gene products (13): BLVRA, BLVRB, IL10RA, IL10RB, IL1A, IL6, JAK1, STAT1, STAT2, STAT3, TRN-GTT2-7, IL10, HMOX1

Small molecules: Bilirubin, Heme, Biliverdin, CO

Pathway name: IL10 anti-inflammatory signaling
Homo sapiens pathway, WikiPathways WP4495
Classified as: macrophage; signaling pathway; Interleukin-10 signaling pathway

IL-10 binds to its respective IL-10 receptor which activates the JAK/STAT pathway and MAPK pathway involving the p38 kinases. This leads to the induction of the enzyme heme oxygenase-1 (HMOX1) which is involved in the biosynthesis of heme, and catalyzes the reaction producing the heme precursor biliverdin. The ani-inflammatory actions of HMOX appear to be the result of signaling by carbon monoxide which inhibits pro-inflammatory cytokine production.

Linked pathways: p38 MAPK pathway
Diagram labels: Macrophage; Nucleus
References:
- Verma R et al. (2016) A network map of Interleukin-10 signaling pathway. J Cell Commun Signal. PMID 26253919
- Hutchins AP et al. (2013) The IL-10/STAT3-mediated anti-inflammatory response: recent developments and future challenges. Brief Funct Genomics. PMID 23943603